Organism: Bacillus subtilis 168
Source: DBTBS 4.1

Genes
Genes Synonyms Direction Genome position Function COG ID
yybH
- 4177756..4178145 COG4319S
yybI
- 4176900..4177688

 

Operon evidence: Northern blotting
Reference: BSORF

Promoters

Binding factor Regulation Location Absolute position Binding seq.(cis-element) Experimental evidence
SigE Promoter -37:+9 4177708..4177753 TATGTCTTTGATGTGCCATTCCTGCATATAATGATTCATTCAGCTG Eichenberger P, et al. (2003): AR, 5'-RACE-PCR

Terminator

Terminator sequence Absolute position Position from stop codon Free energy [kcal/mol] Downstream of
AAAAAGAGTGCTTTTCAGCAAGCACTCTTTATTCCAGTTTAA
     >>>>>>>>      <<<<<<<<
4176856..4176877
23..44
-12.4
yybI

Regulated operon: yybHI
